Complex Role of Zinc Signaling in Cellular Processes and Associated Pathways
Zinc-based Nanomaterials in Cancer Therapy: Mechanisms, Applications, and Future Directions. Sen Mu, et al. Theranostics. 2025;15(15). PMC12316104, F1

(A) Complex Role of Zinc Signaling in Cellular Processes and Associated Pathways. Zn²⁺ as an intracellular second messenger mediates inflammatory signaling and immune homeostasis by activating downstream pathways via EZS and LZS, whose conductance is dependent on the ZnT, ZIP family, and MT modulation, and which play key roles in cellular communication and signaling. Zn²⁺ as an intracellular second messenger activates downstream pathways via EZS and LZS and plays a critical role in cellular communication and signaling. (B) Mechanism of zinc ion-induced apoptosis and pyroptosis in tumor cells. Activation of the caspase pathway through mitochondrial damage triggers apoptosis, while activation of inflammatory vesicles cleaves Gasdermin proteins to induce pyroptosis, both of which synergistically release inflammatory factors to enhance anti-tumor immunity. (A) Reproduced with permission from 29, copyright 2025, Springer Nature Limited. (B) Reproduced with permission from 47, copyright 2024, Chinese Chemical Society

Text mining of the figure suggests these Homo sapiens genes: GPR39, NOX1, CGAS, IFI16, MAVS, TBK1, GSDME, IRF3, GSDMD
